Text mining of the figure suggests these Homo sapiens genes: HEPH, HFE, TF, HJV, TFR2, FES

Caption: Intestinal free ferric (Fe3+) iron is reduced to Fe2+ by DCTB and enters the cell through the divalent metal-ion transporter 1 (DMT1) and possibly other carriers. Dietary heme is directly absorbed and iron is released by heme oxygenase (HMOX). Iron exits the enterocyte through the iron export channel ferroportin (FPN). After oxidization by hephaestin (HEPH) iron binds to transferrin (Tf) in the bloodstream which binds to transferrin receptors (TfR)-1 and -2 on the surface of target cells. In most cells, after endocytosis of TfR1 and acidification of the endosome, iron is released, reduced by STEAP, and enters the cytosol through DMT1 where it is used (e.g. for heme or Fe-S-cluster synthesis in the mitochondrion) or if in excess, sequestered by ferritin. Ferritin secreted into the blood serves as a marker for tissue iron stores. In the liver, Tf binds TfR 2 and the protein HFE, and in concert with signaling via GPI-anchored protein hemojuvelin (HJV), bone morphogenic proteins (BMP) and the SMAD signal transduction pathway, production of hepcidin is signaled. Hepcidin induces internalization and degradation of FPN, thus completing a negative feedback regulatory loop.
Paper: Iron and Diabetes Risk. Judith A. Simcox, et al. Cell Metab. ;17(3):329-341. PMC3648340, Fig. 1
Pathway figure: Iron and Diabetes Risk
